An enzyme

Reaction:
* (R)-2-methylpyrrolidine + NADP+ = 2-methyl-1-pyrroline + NADPH + H+

Reactions in KEGG:
* (R)-2-Methylpyrrolidine + NADP+ <=> 2-Methyl-1-pyrroline + NADPH + H+ (R10730)

Substrates:
* (R)-2-methylpyrrolidine; NADP+

Products:
* 2-methyl-1-pyrroline; NADPH; H+

The enzyme described above: 2-methyl-1-pyrroline reductase
EC 1.5.1.48
Class: Oxidoreductases > Acting on the CH-NH group of donors > With NAD+ or NADP+ as acceptor
Systematic name: (R)-2-methylpyrrolidine:NADP+ 2-oxidoreductase
Also called: (R)-imine reductase (ambiguous)

Comment:
* The enzyme from the bacterium Streptomyces sp. GF3587 is highly specific for its substrate and forms only the (R) isomer.

Orthologs:
* 2-methyl-1-pyrroline reductase (RIR, K19809)

History:
* EC 1.5.1.48 created 2014

References:
* Mitsukura K et al. Purification and characterization of a novel (R)-imine reductase from Streptomyces sp. GF3587. Biosci Biotechnol Biochem 75:1778-82 (2011) PMID:21897027
